Reaction: H2O + (S)-alpha-Cyano(6-methoxy-2-naphthyl)-methyl-(1S)-cis-3-(2,2-dichlorovinyl)-2,2-dimethylcyclopropane carboxylate <-> (1S)-cis-3-(2,2-Dichlorovinyl)-2,2-dimethylcyclopropane carboxylate + (S)-alpha-Cyano(6-methoxy-2-naphthyl)-methanol (SABIO-RK)

Homo sapiens: carboxylesterase (EC 3.1.1.1), CES2 (O00748). Source: Characterization of pyrethroid hydrolysis by the human liver carboxylesterases hCE-1 and hCE-2 (PMID 16359636).
  H2O + (S)-alpha-Cyano(6-methoxy-2-naphthyl)-methyl-(1S)-cis-3-(2,2-dichlorovinyl)-2,2-dimethylcyclopropane carboxylate => (S)-alpha-Cyano(6-methoxy-2-naphthyl)-methanol + (1S)-cis-3-(2,2-Dichlorovinyl)-2,2-dimethylcyclopropane carboxylate; tissue liver; rate law Michaelis-Menten; recombinant; pH 8, 37 °C; Km((S)-alpha-Cyano(6-methoxy-2-naphthyl)-methyl-(1S)-cis-3-(2,2-dichlorovinyl)-2,2-dimethylcyclopropane carboxylate) 4e-06 ± 9e-07 M, kcat/Km((S)-alpha-Cyano(6-methoxy-2-naphthyl)-methyl-(1S)-cis-3-(2,2-dichlorovinyl)-2,2-dimethylcyclopropane carboxylate) 3000 ± 833.3 M^-1 s^-1, kcat 0.01183 ± 0.0035 s^-1
Homo sapiens: carboxylesterase (EC 3.1.1.1), CES1 (P23141). Source: Characterization of pyrethroid hydrolysis by the human liver carboxylesterases hCE-1 and hCE-2 (PMID 16359636).
  (S)-alpha-Cyano(6-methoxy-2-naphthyl)-methyl-(1S)-cis-3-(2,2-dichlorovinyl)-2,2-dimethylcyclopropane carboxylate + H2O => (S)-alpha-Cyano(6-methoxy-2-naphthyl)-methanol + (1S)-cis-3-(2,2-Dichlorovinyl)-2,2-dimethylcyclopropane carboxylate; tissue liver; rate law Michaelis-Menten; recombinant; pH 8, 37 °C; kcat 0.001167 ± 0.0003333 s^-1, Km((S)-alpha-Cyano(6-methoxy-2-naphthyl)-methyl-(1S)-cis-3-(2,2-dichlorovinyl)-2,2-dimethylcyclopropane carboxylate) 1.4e-06 ± 4e-07 M, kcat/Km((S)-alpha-Cyano(6-methoxy-2-naphthyl)-methyl-(1S)-cis-3-(2,2-dichlorovinyl)-2,2-dimethylcyclopropane carboxylate) 833.3 ± 500 M^-1 s^-1